Organism: Mus musculus
Source: PhosphoSitePlus regulatory sites

Modified sites with a known effect (5):
- T180 phosphorylation: QAHRRAEtLIFSKHA | function: activity, induced | note: PKC-mediated activation of ATP-sensitive potassium channels involves phosphorylation of the Kir6.2 subunit at T180. | PMID 10908656
- T224 phosphorylation: MQVVRKTtSPEGEVV | domain IRK_C | function: activity, induced | PMID 10698936
- T341 phosphorylation: GNTIKVPtPLCTARQ | domain IRK_C | function: activity, induced; protein conformation | PMID 18280666
- S372 phosphorylation: RGPLRKRsVAVAKAK | function: receptor internalization, induced | note: Kir6.2\SUR2B  channels activity inhibited | PMID 22207763
- S385 phosphorylation: AKPKFSIsPDSLS__ | function: activity, induced; protein conformation | PMID 18280666

Protein: Kcnj11 (potassium inwardly rectifying channel, subfamily J, member 11)
Protein type: Channel, potassium; Membrane protein, integral; Membrane protein, multi-pass
UniProt: Q61743
